D-ribose degradation in Clostridium perfringens (strain 13 / Type A)

Class: Carbohydrate metabolism

Sub-pathway: D-ribose 5-phosphate from beta-D-ribopyranose
Step 1 of 2: D-ribose pyranase, gene rbsD (CPE1631), UniProt Q8XJX2, EC 5.4.99.62
  beta-D-ribopyranose = beta-D-ribofuranose [RHEA:25432]
  Location: Cytoplasm
  Function: Catalyzes the interconversion of beta-pyran and beta-furan forms of D-ribose.
  Evidence for the pathway: by sequence model
